DNA damage response (DDR) pathway activates the ATM-CHK2-P53 signaling pathway and inhibits CDK2 expression, thereby affecting the G1/S transition
Cell cycle checkpoint revolution: targeted therapies in the fight against malignant tumors. Guangming Song, et al. Front Pharmacol. 2024;15(NA). PMC11505109, F2

DNA damage response (DDR) pathway activates the ATM-CHK2-P53 signaling pathway and inhibits CDK2 expression, thereby affecting the G1/S transition. DDR pathway activates the ATR-CHK1-Wee1 signaling pathway and inhibits CDK1 expression, thus affecting the G2/M transition. The black lines indicate activation, and the red lines indicate inhibition

Candidate Homo sapiens genes, from OCR of the figure and alias matching: ATM, ATR, CDK2, WEE1, CDC25A, CDC25C, CDK1
